Apoptosis
Signalling relations curated in SPIKE. Organism: Homo sapiens.
Apoptosis, type I programmed cell death, caspase dependent cell death

- Upstream: CASP9 activates (+) Apoptosis [Allan 2009, PMID 19788417]
- Upstream: BAD activates (+) Apoptosis. This protein positively regulates cell apoptosis by forming heterodimers with BCL-xL and BCL-2, and reversing their death repressor activity. Proapoptotic activity of this protein is regulated through its phosphorylation. Protein kinases AKT and MAP kinase, as well as protein phosphatase calcineurin were found to be involved in the regulation of this protein. [Chang 2011, PMID 21744078]
- Upstream: FOXO1 activates (+) Apoptosis [Huang 2011, PMID 21238503] [Valis 2011, PMID 21245099] [Seoane 2004, PMID 15084259]
- Upstream: MST1 activates (+) Apoptosis [Yuan 2011, PMID 21212262] [Morinaka 2011, PMID 21516123] [Valis 2011, PMID 21245099]
- Upstream: STK3 activates (+) Apoptosis [Lee 2001, PMID 11278283] [O'Neill 2004, PMID 15618521]
- Upstream: Anoikis activates (+) Apoptosis by indirect [Chiarugi 2008, PMID 18708031]
- Upstream: TP53 activates (+) Apoptosis by indirect [Gottlieb 1998, PMID 10101801]